A drug

Properties
- Formula: C15H23N6O5S. (C7H8O3S)2. H2SO4. HSO4
- Exact mass: 938.1108
- Mol weight: 939.01

Efficacy
- Analgesic, Antirheumatic

The drug described above: Ademetionine tosilate disulfate
KEGG drug D07592
Also called: S-Adenosylmethionine disulfate ditosylate; Gumbaral (TN)

Classification
- Anatomical Therapeutic Chemical (ATC) classification > A ALIMENTARY TRACT AND METABOLISM > A16 OTHER ALIMENTARY TRACT AND METABOLISM PRODUCTS > A16A OTHER ALIMENTARY TRACT AND METABOLISM PRODUCTS > A16AA Amino acids and derivatives > A16AA02 Ademetionine

Comment
- ATC code: A16AA02
- Chemical structure group: DG00144

Cross-references
- CAS: 58994-55-1
- PubChem: 51091904
- LigandBox: D07592
